Schematic representation showing the proposed pathway that mediates dendritic simplification
Region-specific dendritic simplification induced by Aβ, mediated by tau via dysregulation of microtubule dynamics: a mechanistic distinct event from other neurodegenerative processes. Nataliya Golovyashkina, et al. Mol Neurodegener. 2015;10:60. PMC4634596, F7

Schematic representation showing the proposed pathway that mediates dendritic simplification. The formation of Aβ and NMDAR activity are required for dendritic simplification since blocking of Aβ production or inhibition of NMDAR activity abolish the pathology. NMDAR activation leads to pathologic dephosphorylation of dendritic tau, which shows at physiological conditions a higher phosphorylation state. Dephoshorylation increases tau’s activity to stabilize dendritic microtubules, an activity that is mimicked by the microtubule-stabilizing drug EpoD or phosphoblocking tau (Ala htau). Continuous lines show direct effects, and dashed lines show indirect effects with potential intermediate steps
